pyroglutamyl-peptidase II
EC 3.4.19.6
Class: Hydrolases > Acting on peptide bonds (peptidases) > Omega peptidases
Also called: thyroliberinase; pyroglutamyl aminopeptidase II; thyrotropin-releasing factor pyroglutamate aminopeptidase; pyroglutamate aminopeptidase II; pyroglutamyl peptidase II; thyroliberin-hydrolyzing pyroglutamate aminopeptidase; thyrotropin-releasing hormone-degrading pyroglutamate aminopeptidase; thyrotropin-releasing hormone-degrading peptidase; TRH aminopeptidase

Reaction
Release of the N-terminal pyroglutamyl group from pGlu!His-Xaa tripeptides and pGlu!His-Xaa-Gly tetrapeptides

Comment
Highly specific for thyrotropin releasing hormone (pyroglutamyl-histidyl-prolylamide). Will not cleave the pyroglutamyl-histidyl bond of luteinizing hormone releasing hormone. Found in serum and brain. Inhibited by metal chelators. In peptidase family M1 (membrane alanyl aminopeptidase family)

Orthologs
pyroglutamyl-peptidase II (TRHDE, K01306): human TRHDE

History
EC 3.4.19.6 created 1992

References
Bauer K and Nowak P. Characterization of a thyroliberin-degrading serum enzyme catalyzing the hydrolysis of thyroliberin at the pyroglutamyl-histidine bond. Eur J Biochem 99:239-46 (1979) PMID:115687
O'Connor B and O'Cuinn G. Purification of and kinetic studies on a narrow specificity synaptosomal membrane pyroglutamate aminopeptidase from guinea-pig brain. Eur J Biochem 150:47-52 (1985) PMID:2862039
Wilk S and Wilk EK. Pyroglutamyl peptidase II, a thyrotropin releasing hormone degrading enzyme: purification and specificity studies of the rabbit brain enzyme. Neurochem Int 15:81-9 (1989) PMID:20504468
